Methane metabolism in Corynebacterium striatum
Subsystem of iCstr1054FB23 (BioModels MODEL2304270001), a genome-scale metabolic model of Corynebacterium striatum. It holds 16 reactions and 28 genes.

- Acetate + ATP <=> Acetyl phosphate + ADP in the default. Acetate kinase (EC 2.7.2.1, 2.7.2.15), encoded by I6I11_07215 or I6I11_07240.
- Acetyl-CoA + Phosphate <=> Acetyl phosphate + Coenzyme A in the default. Phosphotransacetylase (EC 2.3.1.8), encoded by I6I11_07220.
- Formaldehyde + H2O + Nicotinamide adenine dinucleotide => Formate + 2 H+ + Nicotinamide adenine dinucleotide - reduced in the default. Aldehyde dehydrogenase  formaldehyde  NAD (EC 1.2.1.46), encoded by I6I11_10510 or I6I11_01660.
- Formate + Nicotinamide adenine dinucleotide => CO2 + Nicotinamide adenine dinucleotide - reduced in the default. Formate dehydrogenase (EC 1.2.1.2), encoded by I6I11_11595 or (I6I11_00880 and I6I11_00875).
- ATP + Dihydroxyacetone => ADP + Dihydroxyacetone phosphate + H+ in the default. Dihydroxyacetone kinase (EC 2.7.1.29), encoded by I6I11_05180.
- D-Fructose 1,6-bisphosphate <=> Dihydroxyacetone phosphate + Glyceraldehyde 3-phosphate in the default. Fructose-bisphosphate aldolase (EC 4.1.2.13), encoded by I6I11_07270.
- H+ + Hydroxypyruvate + Nicotinamide adenine dinucleotide - reduced => (R)-Glycerate + Nicotinamide adenine dinucleotide in the default. Hydroxypyruvate reductase (NADH) (EC 1.1.1.26, 1.1.1.29, 1.1.1.81), encoded by I6I11_05730.
- ATP + (R)-Glycerate => D-Glycerate 2-phosphate + ADP + H+ in the default. Glycerate kinase (EC 2.7.1.165, 2.7.1.31), encoded by I6I11_03425 or I6I11_04390.
- D-Glycerate 2-phosphate <=> H2O + Phosphoenolpyruvate in the default. Enolase (EC 4.2.1.11), encoded by I6I11_00575.
- CO2 + H2O + Phosphoenolpyruvate => H+ + Oxaloacetate + Phosphate in the default. Phosphoenolpyruvate carboxylase (EC 4.1.1.31), encoded by I6I11_12110.
- L-Malate + Nicotinamide adenine dinucleotide <=> H+ + Nicotinamide adenine dinucleotide - reduced + Oxaloacetate in the default. Malate dehydrogenase (EC 1.1.1.299, 1.1.1.37), encoded by I6I11_05540 or I6I11_05865.
- D-Glycerate 2-phosphate <=> 3-Phospho-D-glycerate in the default. Phosphoglycerate mutase (EC 5.4.2.1, 5.4.2.11, 5.4.2.12), encoded by I6I11_08195 or I6I11_10870 or I6I11_11015 or I6I11_05690.
- 3-Phospho-D-glycerate + Nicotinamide adenine dinucleotide => 3-Phosphohydroxypyruvate + H+ + Nicotinamide adenine dinucleotide - reduced in the default. Phosphoglycerate dehydrogenase (EC 1.1.1.95), encoded by I6I11_01845.
- 3-Phosphohydroxypyruvate + L-Glutamate => 2-Oxoglutarate + O-Phospho-L-serine in the default. Phosphoserine transaminase (EC 2.6.1.52), encoded by I6I11_13410.
- H2O + O-Phospho-L-serine => Phosphate + L-Serine in the default. Phosphoserine phosphatase (L-serine) (EC 3.1.3.3), encoded by I6I11_02330 or (I6I11_09370 and I6I11_10915 and I6I11_06370).
- L-Serine + 5,6,7,8-Tetrahydrofolate <=> Glycine + H2O + 5,10-Methylenetetrahydrofolate in the default. Glycine hydroxymethyltransferase, reversible (EC 2.1.2.1), encoded by I6I11_00665.

Genes: I6I11_07215, I6I11_07240, I6I11_10510, I6I11_01660, I6I11_05180, I6I11_00575, I6I11_07270, I6I11_11595, I6I11_00880, I6I11_00875, I6I11_00665, I6I11_03425, I6I11_04390, I6I11_05730, I6I11_05540, I6I11_05865, I6I11_01845, I6I11_08195, I6I11_10870, I6I11_11015, I6I11_05690, I6I11_12110, I6I11_13410, I6I11_02330, I6I11_09370, I6I11_10915, I6I11_06370, I6I11_07220